Organism: Arabidopsis thaliana
Assembly: Homotrimer

Components:
- FMN (CHEBI:17621), 3 copies
- HAL3A (this complex, UniProt Q9SWE5), 3 copies

EC: 4.1.1.36
Rhea reactions: RHEA:16793
PDB structures: 1MVN, 1MVL
Evidence: physical interaction evidence used in manual assertion (ECO:0000353); wwpdb:1E20
References: PMID 26514574, PMID 12614618, PMID 10986463

Complex: Phosphopantothenoylcysteine decarboxylase
Complex Portal accession: CPX-26654
Also called: COAC1 complex; AtCoaC1 complex; PPCDC complex; Halotolerance protein Hal3a complex

Catalyzes decarboxylation of 4'-phosphopantothenoylcysteine to yield 4'-phosphopantetheine; the third step in the biosynthesis of Coenzyme A (CoA). The synthesis of CoA involves the phosphorylation of pantothenate (vitamin B5) to 4'-phosphopantothenate, to which a cysteine is then added to form 4'-phospho-N-pantothenoylcysteine (PCC). PPC is decarboxylated to 4'-phosphopantetheine by phosphopantothenoylcysteine decarboxylase (this complex). 4'-phosphopantetheine is adenylylated to form dephospho-CoA which is then phosphorylated to form coenzyme A.

Properties: The complex is a homotrimer with three active sites formed at the interaction interfaces with the two essential catalytical residues in an arrangement, such that the histidine required in oxidative decarboxylation (step 1 of CoA biosynthesis) and the Cysteine required for reaction intermediate reduction (step 2 of CoA biosynthesis) lie on opposite ends of the active site with each adjacent protomer donating one of the residues.

Gene Ontology: FMN binding (GO:0010181); phosphopantothenoylcysteine decarboxylase complex (GO:0071513); coenzyme A biosynthetic process (GO:0015937); phosphopantothenoylcysteine decarboxylase activity (GO:0004633)